Automatic matches of the figure's words to Homo sapiens gene names (unchecked): PTEN, USP2, TIMP3, IL1B

Caption: miRNAs flowing up and down to facilitate keratinocyte hyperproliferation. (A) Upregulated miR-31/miR-203/miR-155/miR-21 and downregulated miR-99a/miR-125b work in concert to promote psoriasis epidermal hyperplasia. Actually, whether flowing up or down, these dysregulated miRNAs are interconnected, interactional, and complementary in the development of psoriatic keratinocyte hyperproliferation. (B) miRNAs regulatory network in the NF-κB/Notch/AKT signaling pathways. (C) miRNAs regulatory network in the STAT3 signaling pathway. Created with Biorender.com.
Paper: miRNAs Flowing Up and Down: The Concerto of Psoriasis. Yang Xiuli, et al. Front Med (Lausanne). 2021;8:646796. PMC7952440, Figure 1
Pathway figure: miRNAs flowing up and down to facilitate keratinocyte hyperproliferation
